Reaction: NADH (MNXM10) + H(+) (MNXM1) + (1S,5S)-sabinone (MNXM3738) = (1S,3R,5S)-sabinol (MNXM2569) + NAD(+) (MNXM8)
Mass and charge balanced.

The same reaction in each source database:
- KEGG: (+)-cis-Sabinol + NAD+ <=> (+)-Sabinone + NADH + H+
- MetaCyc: (+)-cis-sabinol + NAD+ = (+)-sabinone + NADH + H+
- Rhea: (1S,3R,5S)-sabinol + NAD(+) = (1S,5S)-sabinone + NADH + H(+)
- ModelSEED: NAD + (+)-cis-Sabinol = NADH + H+ + (+)-Sabinone

Names: (+)-cis-sabinol:NAD+ oxidoreductase; (+)-cis-Sabinol:NAD+ oxidoreductase; (+)-cis-sabinol dehydrogenase; (+)-sabinol dehydrogenase; R03745
EC numbers: 1.1.1.228 ((+)-sabinol dehydrogenase)
Source identifiers: KEGG R03745, MetaCyc +-SABINOL-DEHYDROGENASE-RXN, Rhea 18329, ModelSEED rxn02659
MetaNetX MNXR108392
